Caption: The SREBP pathway in A mammals and B X. dendrorhous. The SREBP pathway is involved in the regulation of lipid homeostasis and metabolism, and is regulated by several independent mechanisms including the use of subcellular compartmentalization to ensure its activation, when required. In sterol-replete mammalian cells, the Insig proteins (isoforms: Insig-1 and Insig-2) bind cholesterol-loaded protein SCAP to retain the SCAP-SREBP complex in the endoplasmic reticulum membrane. On the other hand, when cells are depleted of sterols, the SREBP-SCAP complex is transported to the Golgi apparatus where SREBP is sequentially processed by proteases S1P and S2P. As a result, the N-terminal domain (NH2) of SREBP, which contains the basic helix-loop-helix leucine zipper (bHLH-LZ) domain, is released, migrates to the nucleus, and binds as a dimer to the sterol regulatory elements (SREs) in the promoter region of target genes activating their transcription. In X. dendrorhous, the SREBP homolog is Sre1, which is processed by a S2P homolog, named Stp1. Figure adapted from []
Paper: The SREBP (Sterol Regulatory Element-Binding Protein) pathway: a regulatory bridge between carotenogenesis and sterol biosynthesis in the carotenogenic yeast Xanthophyllomyces dendrorhous. Melissa Gómez, et al. Biol Res. 2021;54:34. PMC8549280, F2
Pathway figure: SREBP (Sterol Regulatory Element-Binding Protein) pathway: a regulatory bridge between carotenogenesis and sterol biosynthesis in the carotenogenic yeast Xanthophyllomyces dendrorhous
